MNXR151373: reaction in the MetaNetX namespace

Reaction: acetoin = 2 acetaldehyde
Mass and charge balanced.
Compounds:
- acetoin (MNXM1092472; chebi:15688), C4H8O2, charge 0, SMILES CC(=O)C(C)O
- acetaldehyde (MNXM75; chebi:15343), C2H4O, charge 0, SMILES CC=O

The same reaction in each source database:
- MetaCyc RXN3O-470: 2 acetaldehyde => acetoin
- Rhea 54364: 2 acetaldehyde = acetoin
